Lincomycin Action Pathway (SMP0000728, PW000705)

Organism: Homo sapiens
Category: Metabolite Pathway / Drug Action

Reactions
1. Adenosine triphosphate => Adenosine monophosphate + Pyrophosphate

Metabolites
Adenosine monophosphate; Adenosine triphosphate; Pyrophosphate

Description
Lincomycin is a lincosamid antibiotic that can effectively aganist aerobic gram-positive cocci, aerobic gram-positive bacilli as well as anaerobic gram-positive sporeforming bacilli in vitro. Lincomycin is derived from yeast Streptomyces lincolnensis. Lincomycin can bind and inhibit 50S subunits of bacterial ribosomes to prevent protein synthesis, which result in cell death.

References
PMID 14762701